Chloride channel protein 1 (gene CLCN1, UniProt P35523, HMDBP02575, locus 7q32-qter|7q35); also called Chloride channel protein, skeletal muscle, ClC-1

Organism: Homo sapiens
Location: Membrane; Multi-pass membrane protein
General function: Involved in ion channel activity
Specific function: Voltage-gated chloride channel. Chloride channels have several functions including the regulation of cell volume; membrane potential stabilization, signal transduction and transepithelial transport
Domains: CBS (PF00571), Voltage_CLC (PF00654)

Associated metabolites
Chloride ion

Gene Ontology
Component: membrane; cell part
Function: ion channel activity; ion transmembrane transporter activity; substrate-specific transmembrane transporter activity; anion channel activity; chloride channel activity; transmembrane transporter activity; voltage-gated chloride channel activity; transporter activity
Process: establishment of localization; anion transport; ion transport; transport; inorganic anion transport; transmembrane transport; chloride transport

References
PMID 15489334, PMID 16959974, PMID 12690205, PMID 8112288, PMID 1379744, PMID 7981750, PMID 7951242, PMID 7981681, PMID 7874130, PMID 8533761, PMID 7581380, PMID 8571958, PMID 9736777, PMID 10215406, PMID 9566422